Type: protein
Organism: Homo sapiens

Targets:
- [this protein] down-regulates the activity of CDC42 as a GTPase-activating protein. PMID 32203420
- [this protein] down-regulates the activity of RHOA as a GTPase-activating protein. PMID 32203420

Regulator: ARHGAP11B
Identifier: Q3KRB8
Protein name: Inactive Rho GTPase-activating protein 11B